MMP16 (matrix metallopeptidase 16 (membrane-inserted))
Signalling relations curated in SPIKE. Organism: Homo sapiens.

Member of: MMPs (family)
Upstream: MIR31 inhibits (-) MMP16. Luciferase activity assay [Valastyan 2009, PMID 19524507]